Proposed working model
Upregulation of DUSP6 impairs infectious bronchitis virus replication by negatively regulating ERK pathway and promoting apoptosis. Huan Wang, et al. Vet Res. 2021;52:7. PMC7798014, Figure 7

The proposed working model. IBV infection activates MEK1/2-ERK1/2 signaling, which protects cells from death by reducing the level of Mcl-1 and Bcl-2, thereby supporting efficient IBV replication. The activation of ERK1/2 pathway induces the phosphatase DUSP6 expression. DUSP6 forms a negative regulation loop by dephosphorylating ERK1/2, to restrict this prosurvival signal. The upregulation of DUSP6 promotes cell death and impairs IBV replication, representing one of the host antiviral responses. U0126 inhibits the activation of ERK1/2 and promotes cell death, thereby suppressing IBV replication, while BCI inhibits DUSP6 and promotes ERK1/2 signaling/cell survival, thereby promoting IBV replication.

Text mining of the figure suggests these Homo sapiens genes: MAP2K1, MAP2K2, MAPK3, MAPK1, DUSP6, LRP8
